spliceostatin A
organism not stated, Comparative Toxicogenomics Database, MeSH C553684

Effects on cell and tissue processes:
- spliceostatin A results in decreased spliceosomal complex assembly (PMID 25281741)
